Curated chemical-gene interactions, Comparative Toxicogenomics Database
Organism: Cavia porcellus

The compound results in increased activity of protein:
- AHR (PMID 25654323)
- SRC (PMID 8937476)

Compound: 1,2,3,7,8-pentachlorodibenzo-p-dioxin (MeSH C051452)
